Protein: PACSIN1 (protein kinase C and casein kinase substrate in neurons 1)
Species: Homo sapiens
Database: PhosphoSitePlus regulatory sites
Protein type: Adaptor/scaffold
UniProt: Q9BY11

Modified sites with a known effect (3):
- S346 phosphorylation: SQAGDRGsVSSYDRG | function: molecular association, regulation | protein binding: PICK1 (disrupted) | note: regulates AMPAR trafficking | PMID 23918399
- S348 phosphorylation: AGDRGSVsSYDRGQP | function: molecular association, regulation | protein binding: PICK1 (disrupted) | note: regulates AMPAR trafficking | PMID 23918399
- S349 phosphorylation: GDRGSVSsYDRGQPY | function: molecular association, regulation | protein binding: PICK1 (disrupted) | note: regulates AMPAR trafficking | PMID 23918399
